IMP biosynthesis via de novo pathway in Exiguobacterium artemiae (strain DSM 17290 / CCUG 55495 / CIP 109462 / JCM 13490 / 255-15) (Exiguobacterium sibiricum)

Class: Purine metabolism

Sub-pathway: 5-amino-1-(5-phospho-D-ribosyl)imidazole from N(2)-formyl-N(1)-(5-phospho-D-ribosyl)glycinamide
Step 1 of 2: Phosphoribosylformylglycinamidine synthase subunit PurQ, gene purQ (Exig_0452), UniProt B1YJ04, EC 6.3.5.3, 3.5.1.2
  N(2)-formyl-N(1)-(5-phospho-beta-D-ribosyl)glycinamide + L-glutamine + ATP + H2O = 2-formamido-N(1)-(5-O-phospho-beta-D-ribosyl)acetamidine + L-glutamate + ADP + phosphate + H(+) [RHEA:17129]
  L-glutamine + H2O = L-glutamate + NH4(+) [RHEA:15889]
  Location: Cytoplasm
  Evidence for the pathway: by sequence model
Step 2 of 2: Phosphoribosylformylglycinamidine cyclo-ligase, gene purM (Exig_0455), UniProt B1YJ07, EC 6.3.3.1
  2-formamido-N(1)-(5-O-phospho-beta-D-ribosyl)acetamidine + ATP = 5-amino-1-(5-phospho-beta-D-ribosyl)imidazole + ADP + phosphate + H(+) [RHEA:23032]
  Location: Cytoplasm
  Evidence for the pathway: by sequence model

Sub-pathway: 5-amino-1-(5-phospho-D-ribosyl)imidazole-4-carboxamide from 5-amino-1-(5-phospho-D-ribosyl)imidazole-4-carboxylate
Step 1 of 2: Phosphoribosylaminoimidazole-succinocarboxamide synthase, gene purC (Exig_0450), UniProt B1YJ02, EC 6.3.2.6
  5-amino-1-(5-phospho-D-ribosyl)imidazole-4-carboxylate + L-aspartate + ATP = (2S)-2-[5-amino-1-(5-phospho-beta-D-ribosyl)imidazole-4-carboxamido]succinate + ADP + phosphate + 2 H(+) [RHEA:22628]
  Evidence for the pathway: by sequence model
